Pathway: dimethylallyl diphosphate biosynthesis
Organism: Azobacteroides pseudotrichonymphae genomovar. CFP2

Class: Isoprenoid biosynthesis

Sub-pathway: dimethylallyl diphosphate from (2E)-4-hydroxy-3-methylbutenyl diphosphate
Step 1 of 1: 4-hydroxy-3-methylbut-2-enyl diphosphate reductase, gene ispH (CFPG_127), UniProt B6YQB8, EC 1.17.7.4
  isopentenyl diphosphate + 2 oxidized [2Fe-2S]-[ferredoxin] + H2O = (2E)-4-hydroxy-3-methylbut-2-enyl diphosphate + 2 reduced [2Fe-2S]-[ferredoxin] + 2 H(+) [RHEA:24488]
  dimethylallyl diphosphate + 2 oxidized [2Fe-2S]-[ferredoxin] + H2O = (2E)-4-hydroxy-3-methylbut-2-enyl diphosphate + 2 reduced [2Fe-2S]-[ferredoxin] + 2 H(+) [RHEA:24825]
  Cofactors: [4Fe-4S] cluster
  Function: Catalyzes the conversion of 1-hydroxy-2-methyl-2-(E)-butenyl 4-diphosphate (HMBPP) into a mixture of isopentenyl diphosphate (IPP) and dimethylallyl diphosphate (DMAPP). Acts in the terminal step of the DOXP/MEP pathway for isoprenoid precursor biosynthesis.
  Evidence for the pathway: by sequence model
